D-myo-inositol 1,3,4,5-tetrakisphosphate 3-phosphohydrolase
KEGG reaction R03434

Equation:
1D-myo-Inositol 1,3,4,5-tetrakisphosphate + H2O <=> D-myo-Inositol 1,4,5-trisphosphate + Orthophosphate

Compounds:
H2O (C00001, H2O)
Orthophosphate (C00009, H3PO4)
D-myo-Inositol 1,4,5-trisphosphate (C01245, C6H15O15P3)
1D-myo-Inositol 1,3,4,5-tetrakisphosphate (C01272, C6H16O18P4)

Substrate-product pairs:
D-myo-Inositol 1,4,5-trisphosphate / 1D-myo-Inositol 1,3,4,5-tetrakisphosphate (RC00078)

Pathways:
Inositol phosphate metabolism (map00562)
Metabolic pathways (map01100)

Enzymes:
multiple inositol-polyphosphate phosphatase (EC 3.1.3.62)

Orthologs:
multiple inositol-polyphosphate phosphatase / 2,3-bisphosphoglycerate 3-phosphatase (MINPP1, K03103): human MINPP1; Arabidopsis AT1G09870

Cross-references:
RHEA: 77158
